Complex: Somatostatin receptor type 4
Species: Homo sapiens
Database: CORUM
Description: SSTR4 exogenously expressed in HEK-293 cells exhibits constitutive dimerization, inhibits forskolin-stimulated cAMP, and displays agonist dependent changes in pERK1/2 and pERK5 expressions. Upon C-tail deletion, the receptor loses membrane expression and ability to dimerize and inhibition of cAMP and pERK5 however, displays several-fold increases in the expression of pERK1/2 (PMID: 19426801).
Synonyms: SSTR4 homodimer
Functions: G protein-coupled receptor signaling pathway; somatostatin signaling pathway; regulation of cAMP-mediated signaling; regulation of ERK1 and ERK2 cascade
Disease: Somatostatin receptors (SSTRs) are canonical G protein-coupled proteins (GPCRs) that play a role in metabolism, growth, and pathological conditions such as hormone disorders, neurological diseases, and cancers (PMID: 39116368).
Drugs: Somatostatin analogs, such as octreotide (OCT), lanreotide, and pasireotide, which function as somatostatin receptor ligands (SRLs), are the main drugs used for the treatment of acromegaly. These ligands are also used as important molecules for radiation therapy and imaging of neuroendocrine tumors (NETs) (PMID: 39116368).
Cell line: HEK-293 cells
Purification: coimmunoprecipitation; fluorescent resonance energy transfer
Reference: PMID 19426801

Subunits (1):
- SSTR4 (somatostatin receptor 4): Somatostatin receptor type 4; 2 copies
